# Apo-[3-methylcrotonoyl-CoA:carbon-dioxide ligase (ADP-forming)]
KEGG compound C04827
Also called: Apo-[methylcrotonoyl-CoA-carboxylase]

[Properties]
Formula: C7H13N3O2R2

[Reactions]
ATP + Biotin + Apo-[3-methylcrotonoyl-CoA:carbon-dioxide ligase (ADP-forming)] <=> AMP + Diphosphate + [3-Methylcrotonoyl-CoA:carbon-dioxide ligase (ADP-forming)] (R04604, EC 6.3.4.11)

[Comment]
Generic compound in reaction hierarchy

[Cross-references]
PubChem: 7388
